GLS1-mediated reduction of oxidative stress is associated with increased phospholipid synthesis and the activation of folate and methionine cycles
Targeting hepatic Glutaminase 1 ameliorates Non-Alcoholic Steatohepatitis by restoring Very-Low Density Lipoproteins triglyceride assembly. Jorge Simon, et al. Cell Metab. ;31(3):605-622.e10. PMC7259377, F6

A. Differential expression of mRNA levels from genes significantly different involved either in glutathione (GSH) synthesis through the transsulfuration pathway, and the folates and methionine cycles in mice on a 0.1% MCDD and with Gls1 silencing (siGls1) versus control silencing (siCtrl) for four weeks. (Bhmt = betaine-homocysteine S-methyltransferase; Cbs = cysthationine-beta synthase; Cth = cysthathionine gamma-lyase; Gclc = glutamate-cysteine ligase, catalytic subunit; Gclm = glutamate-cysteine ligase, modifier subunit; Gls1 = glutaminase 1; GNMT = glycine N-methyltransferase; GSS = glutathione synthetase; Mat1a = methionine adenosyltransferase 1A; Mat2a = methionine adenosyltransferase 2A; Mat2b = methionine adenosyltransferase 2B; Ms = methionine synthetase; Mthfr = methylenetetrahydrofolate reductase; Mthfs = synthetase; Sahh = S-adenosyl-homocysteinase). (DMG = dimethyglycine; MTHF = L-methylfolate; SAMe = S-adenosylmethionine; SAH = S-adenosylhomocysteine; THF = tetrahydrofolate). B. Differential expression of mRNA levels from genes significantly different involved in phospholipid biosynthesis in mice on a 0.1%MCDD with siGls1 versus siCtrl for four weeks. (Cept1 = choline/ethanolamine phosphotransferase 1; Chk = choline kinase; Chpt1 = choline phosphotransferase 1; Etnk2 = ethanolamine kinase 2; Pcyt1a = phosphate cytidylyltransferase 1, choline; Pcyt2 = phosphate cytidylyltransferase 2, ethanolamine; Pemt = phosphatidylethanolamine methyltransferase; Pisd = phosphatidylserine decarboxylase; Ptdss1 = phosphatidylserine synthase 1; Ptdss2 = phosphatidylserine synthase 2). At least n=5 were used for each experimental group. Student’s t-test was used to compare the two groups and significance was set to p<0.05 (See also ).

Text mining of the figure suggests these Homo sapiens genes: GNMT, MAT1A, MAT2A, MAT2B, MTHFS, BHMT, MTHFR, CBS, CTH, GSS, TG, PEMT, PCYT2, PTDSS1, PISD, PTDSS2
